Adefovir Dipivoxil Action Pathway (SMP0000418, PW000436)

Organism: Homo sapiens
Category: Metabolite Pathway / Drug Action

Description:
Adefovir dipivoxil is an ester prodrug of adefovir, a nucleotide analogue used in the treatment of chronic hepatitis B. Adefovir dipivoxil is taken up into the liver cell and is cleaved into adefovir by intracellular esterases. Adefovir is subsequently phosphorylated first by adenylate kinases and then by nucleoside diphosphate kinases into adefovir diphosphate. Adefovir diphosphate is an analogue of deoxyadenosine triphosphate (dATP) and competes with dATP for binding to the viral DNA polymerase and subsequent incorporation into the growing DNA strand. Once incorporated into the DNA, adefovir causes chain termination, thus preventing viral replication.

Metabolites:
Adefovir Diphosphate; Adenosine diphosphate; Adenosine triphosphate; Phosphate; Water

Steps:
1. Water + Adenosine triphosphate => Phosphate + Adenosine diphosphate; in Nucleus

Regulation:
Inhibition (-): Reverse Transcriptase Inhibition; Adefovir Diphosphate [Nucleus]; Adenosine triphosphate [Nucleus]

Linked pathways:
Reverse Transcriptase Inhibition

References:
PMID 14498759